MNXR187990: reaction in the MetaNetX namespace

Reaction: 2-hydroxy-2-methylpropanenitrile (MNXM2066) + Flavin (MNXM729101) + H2O (WATER) = Reduced flavin (MNXM728242) + O2 (MNXM735438) + 2-methylpropanenitrile (MNXM8069)
Not balanced or not checked.
Compounds:
- 2-hydroxy-2-methylpropanenitrile (MNXM2066; chebi:15348), C4H7NO, charge 0, SMILES CC(C)(O)C#N
- Flavin (MNXM729101; seedM:cpd11630), C12H9N4O2*, charge 0, SMILES [*]N1C2=CC(C)=C(C)C=C2N=C2C(=O)NC(=O)N=C21
- H2O (WATER; mnx:WATER), H2O, charge 0, SMILES [H]O[H]
- Reduced flavin (MNXM728242; seedM:cpd21035), C12H11N4O2*, charge 0, SMILES [*]N1C2=CC(C)=C(C)C=C2NC2C(=O)NC(=O)N=C21
- O2 (MNXM735438; chebi:15379), O2, charge 0, SMILES O=O
- 2-methylpropanenitrile (MNXM8069; chebi:28638), C4H7N, charge 0, SMILES CC(C)C#N

The same reaction in each source database:
- ModelSEED rxn48420: O2 + Isobutyronitrile + Reduced flavin = H2O + H+ + Acetone cyanhydrin + Flavin
